NUMB (Homo sapiens): relations recorded in INOH
These relations were computed from reaction records, so a cited paper may support only one of the underlying steps. Where INOH names a whole class, such as kinases, every member is listed, tested or not.

NUMB is in a complex with NOTCH1; NOTCH2; NOTCH3; NOTCH4.